AraC family transcriptional regulator, TCP pilus virulence regulatory protein
KEGG ortholog K10923
Symbol: tcpN, toxT

## Pathways
* Biofilm formation - Vibrio cholerae (map05111)

## Functional classification
* KEGG Orthology (KO) > Brite Hierarchies > Protein families: genetic information processing > Transcription factors
* Transcription factors > Prokaryotic type > Helix-turn-helix > AraC family

## Cross-references
* COG: COG2207

## References
* Higgins DE et al. The virulence gene activator ToxT from Vibrio cholerae is a member of the AraC family of transcriptional activators. J Bacteriol 174:6974-80 (1992) PMID:1400247
